A compound

Properties
Formula: C17H38N. Br
Exact mass: 335.2188
Mol weight: 336.39

Classification
Anatomical Therapeutic Chemical (ATC) classification > D DERMATOLOGICALS > D08 ANTISEPTICS AND DISINFECTANTS > D08A ANTISEPTICS AND DISINFECTANTS > D08AJ Quaternary ammonium compounds > D08AJ04 Cetrimide
Anatomical Therapeutic Chemical (ATC) classification > D DERMATOLOGICALS > D11 OTHER DERMATOLOGICAL PREPARATIONS > D11A OTHER DERMATOLOGICAL PREPARATIONS > D11AC Medicated shampoos > D11AC01 Cetrimide

The compound described above: Myristyltrimethylaminium bromide
KEGG compound C11279
Also called: Tetradecyltrimethylammonium bromide; MTAB

Comment
Same as: D02164
ATC code: D08AJ04 D11AC01
Drug group: DG00428

Cross-references
CAS: 1119-97-7
PubChem: 13456
ChEBI: 3565
J-GLOBAL: J231.263H
